nilutamide
Gallus gallus, Comparative Toxicogenomics Database, MeSH C021277

Interactions in context:
- nilutamide inhibits the reaction [[6-fluorotestosterone co-treated with Norgestrel] binds to and results in increased activity of AR protein] (PMID 33049310)
- nilutamide binds to and results in increased activity of ESR1 protein (PMID 33049310)
